One subsystem of Published model iRS1563, a genome-scale metabolic model of Zea mays: 1 reaction and 1 gene.
The model file names no subsystems; reactions are grouped by the subsystem or pathway that their identifiers have in BiGG, VMH, KEGG or MetaCyc, so a group may be only a fragment of its pathway.

1. 2-Oxoglutarate carboxy-lyase
   2-Oxoglutarate + H+ <=> CO2 + Succinate semialdehyde  (cytoplasm)
   Genes: LOC100282855

Subsystem: TCA cycle IV (2-oxoglutarate decarboxylase)